Neurotrophic signaling cascades
Enhancing the Therapeutic Potential of Olfactory Ensheathing Cells in Spinal Cord Repair Using Neurotrophins. A. A. Wright, et al. Cell Transplant. 2018 Jun;27(6):867-878. PMC6050907, F4

Simplified pathway map of the neurotrophic signaling cascades described in this review and their subsequent effects. Source: Adapted from references 32, 52–54, and 96–98.

Text mining of the figure suggests these Homo sapiens genes: BDNF, GDNF, EGF, NGF, PDGFRA, GRB2, CRK, GAB1, RAC1, MTOR, RHOA
Text mining of the figure suggests these Mus musculus genes: Bdnf, Gdnf, Egf, Ngf, Pdgfra, Frs2, Grb2, Crk, Gab1, Rac1, ras, Mtor, Rhoa, sho
